Drug: Cerliponase alfa (USAN/INN)
KEGG drug D10813
Also called: Cerliponase alfa (genetical recombination) (JAN); Brineura (TN)

Properties:
* Type: Peptide Enzyme replacement therapy product
* Sequence: SYSPEPDQRR TLPPGWVSLG RADPEEELSL TFALRQQNVE RLSELVQAVS DPSSPQYGKY LTLENVADLV RPSPLTLHTV QKWLLAAGAQ KCHSVITQDF LTCWLSIRQA ELLLPGAEFH HYVGGPTETH VVRSPHPYQL PQALAPHVDF VGGLHRFPPT SSLRQRPEPQ VTGTVGLHLG VTPSVIRKRY NLTSQDVGSG TSNNSQACAQ FLEQYFHDSD LAQFMRLFGG NFAHQASVAR VVGQQGRGRA GIEASLDVQY LMSAGANIST WVYSSPGRHE GQEPFLQWLM LLSNESALPH VHTVSYGDDE DSLSSAYIQR VNTELMKAAA RGLTLLFASG DSGAGCWSVS GRHQFRPTFP ASSPYVTTVG GTSFQEPFLI TNEIVDYISG GGFSNVFPRP SYQEEAVTKF LSSSPHLPPS SYFNASGRAY PDVAALSDGY WVVSNRVPIP WVSGTSASTP VFGGILSLIN EHRILSGRPP LGFLNPRLYQ QHGAGLFDVT RGCHESCLDE EVEGQGFCSG PGWDPVTGWG TPNFPALLKT LLNP (Disulfide bridge: 92-103, 346-507, 503-518)

Efficacy:
* Lysosomal storage disease treatment, Enzyme replacement (tripeptidyl peptidase)

Diseases:
* Neuronal ceroid lipofuscinosis type 2

Targets:
* TPP1* [HSA_VAR:1200v1]

Pathways of the targets:
* Lysosome biogenesis (hsa04142)

Classification:
* Anatomical Therapeutic Chemical (ATC) classification > A ALIMENTARY TRACT AND METABOLISM > A16 OTHER ALIMENTARY TRACT AND METABOLISM PRODUCTS > A16A OTHER ALIMENTARY TRACT AND METABOLISM PRODUCTS > A16AB Enzymes > A16AB17 Cerliponase alfa
* USP drug classification > Genetic, Enzyme, or Protein Disorder: Replacement, Modifiers, Treatment > Cerliponase alfa
* Therapeutic category of drugs in Japan > 3  Agents affecting metabolism > 39  Other agents affecting metabolism > 395  Enzyme preparations > 3959  Others
* Target-based classification of drugs > Peptidases and inhibitors > Serine peptidases > Family S53 > TPP1* [HSA_VAR:1200v1]
* New drug approvals in the USA [br08319.html] > New molecular entities and new therapeutic biological products
* New drug approvals in Europe [br08329.html] > European public assessment reports (EPAR) authorised medicine
* New drug approvals in Japan [br08318.html] > Drugs with new active ingredients
* New drug approvals in the USA, Europe and Japan [br08328.html] > Approval dates by FDA, EMA and PMDA
* Pharmacogenomic biomarkers [br08341.html] > Germline mutations in genetic disorder treatments

Comment:
* Therapeutic category: 3959
* ATC code: A16AB17
* Product: D10813<JP/US>

Cross-references:
* CAS: 151662-36-1
* PubChem: 319902614
